Regulon: CopR regulon
Species: Streptococcus pyogenes M1 GAS
Database: RegPrecise 3
Biological process: Copper homeostasis
Effector: Copper ion, (Cu2+)
Regulator family: CopY
Regulator locus tag: SPy1717
Regulog: CopR - Streptococcaceae
Regulator type: Transcription factor
Regulation mode: repressor
Size: 3 genes in 1 operons
Method: comparative genomics reconstruction; positions are relative to the first gene's start codon

Regulated operons:
Operon copR-copA-copZ
  Sites: TTATTTACAAATGTAGTTAA at -73 (score 5.7); TAATTTACAAACGTAAATAT at -41 (score 5.9)
  copR (SPy1717): Copper transport transcriptional regulator CopR, CopY family
  copA (SPy1715): Copper-translocating P-type ATPase (EC 3.6.3.4)
  copZ (SPy1714): Copper chaperone
